(1R,6R)-1,4,5,5a,6,9-hexahydrophenazine-1,6-dicarboxylate + O2 + H(+) = (1R,10aS)-1,4,10,10a-tetrahydrophenazine-1-carboxylate + H2O2 + CO2
Rhea reaction RHEA:49904

Participants:
- (1R,6R)-1,4,5,5a,6,9-hexahydrophenazine-1,6-dicarboxylate [(1R,5aS,6R)-1,4,5,5a,6,9-hexahydrophenazine-1,6-dicarboxylate]: CHEBI:131971; formula C14H12N2O4, charge -2; SMILES O=C([O-])[C@@H]1C=CCC2=C1N=C1CC=C[C@@H](C(=O)[O-])[C@@H]1N2
- O2 [dioxygen]: CHEBI:15379; formula O2, charge 0; SMILES O=O
- H(+) [hydron]: CHEBI:15378; formula H, charge 1; SMILES [H+]
- (1R,10aS)-1,4,10,10a-tetrahydrophenazine-1-carboxylate: CHEBI:131981; formula C13H11N2O2, charge -1; SMILES O=C([O-])[C@@H]1C=CCC2=Nc3ccccc3N[C@H]21
- H2O2 [hydrogen peroxide]: CHEBI:16240; formula H2O2, charge 0; SMILES OO
- CO2 [carbon dioxide]: CHEBI:16526; formula CO2, charge 0; SMILES O=C=O
Reaction SMILES (left to right): [H][C@@]12NC3=C(/N=C\1CC=C[C@H]2C(=O)[O-])[C@H](C(=O)[O-])C=CC3.O=O.[H+]>>[H][C@@]12NC3=C(C=CC=C3)/N=C\1CC=C[C@H]2C(=O)[O-].[H]OO[H].O=C=O
Status: approved, chemically balanced.
Cross-references: MetaCyc RXN-17689; KEGG R11570
Comment: This reaction can occur spontaneously, no enzyme is required.

Literature: PMID:23897464
